Ortholog: small nucleolar RNA SNORD124
KEGG ortholog K27139
Symbol: SNORD124

## Genes in model organisms
  Homo sapiens (human): SNORD124
  Mus musculus (house mouse): Gm22059
  Rattus norvegicus (rat): Snord124
